Organism: Brachybacterium faecium DSM 4810
Source: RegPrecise 3
Regulator type: Transcription factor
Regulation mode: repressor
Size: 5 genes in 2 operons
Method: comparative genomics reconstruction; positions are relative to the first gene's start codon

Regulated operons:
- nrdI2-nrdE2. Sites: CTACTAGATGTGCTGC at -73 (score 4.1); GCACAACATGTAGTGG at -42 (score 5.2). Genes: nrdI2 (Bfae_28110): Ribonucleotide reduction protein NrdI; nrdE2 (Bfae_28100): Ribonucleotide reductase of class Ib (aerobic), beta subunit (EC 1.17.4.1).
- nrdH-nrdI-nrdE. Sites: TCAGTACATCTAGTGG at -190 (score 4.4); CCACTAGGTGTAGTGT at -158 (score 4.9). Genes: nrdH (Bfae_24930): Glutaredoxin-like protein NrdH, required for reduction of Ribonucleotide reductase class Ib; nrdI (Bfae_24920): Ribonucleotide reduction protein NrdI; nrdE (Bfae_24910): Ribonucleotide reductase of class Ib (aerobic), alpha subunit (EC 1.17.4.1).

Regulon: NrdR regulon
Biological process: Deoxyribonucleotide biosynthesis
Effector: Deoxyribonucleotides
Regulator family: NrdR
Regulator locus tag: Bfae_10640
Regulog: NrdR - Micrococcineae
